Reaction: acyl-acid (MNXM3895) + 1,2-Diacyl-sn-glycerol (MNXM738571) = Triglyceride (MNXM732994) + H2O (WATER)
Not balanced or not checked.

The same reaction in each source database:
- ModelSEED: H2O + Triglyceride = H+ + 1,2-Diacyl-sn-glycerol + acyl-acid

Names: Lipase 2; TGL2

Source identifiers: ModelSEED rxn13095
MetaNetX MNXR137352
